Reaction: 7,8-Didemethyl-8-hydroxy-5-deazariboflavin + (2S)-Lactyl-2-diphospho-5'-adenosine <-> AMP + Coenzyme F420-0 (SABIO-RK)

Methanocaldococcus jannaschii: 2-phospho-L-lactate transferase (EC 2.7.8.28), cofD (Q58653). Source: Characterization of the 2-phospho-L-lactate transferase enzyme involved in coenzyme F(420) biosynthesis in Methanococcus jannaschii (PMID 11888293).
  - (2S)-Lactyl-2-diphospho-5'-adenosine + 7,8-Didemethyl-8-hydroxy-5-deazariboflavin => Coenzyme F420-0 + AMP; cofactor Mg2+; recombinant; pH 7, 30 °C; concentration(7,8-Didemethyl-8-hydroxy-5-deazariboflavin) 3.4e-05 M, kcat/Km((2S)-Lactyl-2-diphospho-5'-adenosine) 0.0001 M^-1 s^-1, Vmax 1.667e-06 ± 5e-07 mol s^-1 g^-1, Km((2S)-Lactyl-2-diphospho-5'-adenosine) 0.000515 ± 5e-05 M